Reactions and enzymes of one metabolic pathway
1. gibberellin 20 + 2-oxoglutarate + O2 = gibberellin 1 + succinate + CO2
   enzyme: gibberellin 2beta-dioxygenase (EC 1.14.11.13) [Arabidopsis thaliana GA2OX1, GA2OX2, GA2OX3, GA2OX4, GA2OX6, GA2OX7, GA2OX8]; gibberellin 3beta-dioxygenase (EC 1.14.11.15) [Arabidopsis thaliana GA3OX1, GA3OX2, GA3OX3, GA3OX4]
   note: GA3OX1; natural substrates
   ids: KEGG R03009; MetaCyc RXN1F-170; SABIO-RK 8707; BRENDA BR40454
2. gibberellin 1 + 2-oxoglutarate + O2 = 2beta-hydroxygibberellin 1 + succinate + CO2
   enzyme: gibberellin 2beta-dioxygenase (EC 1.14.11.13) [Arabidopsis thaliana GA2OX1, GA2OX2, GA2OX3, GA2OX4, GA2OX6, GA2OX7, GA2OX8]
   note: natural substrates
   ids: KEGG R03008; MetaCyc RXN-115; BRENDA BR40456,BS370266
3. gibberellin a9 + 2-oxoglutarate + O2 = gibberellin a4 + succinate + CO2
   enzyme:  (EC 1.14.11); gibberellin 3beta-dioxygenase (EC 1.14.11.15) [Arabidopsis thaliana GA3OX1, GA3OX2, GA3OX3, GA3OX4]
   note: GA 3-oxidase(2-oxoglutarate dependent dioxygenase),GA3ox; natural substrates
   ids: KEGG R06336; MetaCyc RXN1F-165; SABIO-RK 5918; BRENDA BS288735
4. Gibberellin A20 + 2-Oxoglutarate + Oxygen <=> Gibberellin A29 + Succinate + CO2
   enzyme:  (EC 1.14.11); gibberellin 2beta-dioxygenase (EC 1.14.11.13) [Arabidopsis thaliana GA2OX1, GA2OX2, GA2OX3, GA2OX4, GA2OX6, GA2OX7, GA2OX8]
   note: GA 2-oxidase (2-oxoglutarate dependent dioxygenases)   Ref:1. Plant Cell Physiol. 41(3): 251-257 (2000); natural substrates
   ids: KEGG R03809; MetaCyc RXN-113
5. Gibberellin A9 + 2-Oxoglutarate + Oxygen <=> Gibberellin A51 + Succinate + CO2
   enzyme:  (EC 1.14.11); gibberellin 2beta-dioxygenase (EC 1.14.11.13) [Arabidopsis thaliana GA2OX1, GA2OX2, GA2OX3, GA2OX4, GA2OX6, GA2OX7, GA2OX8]
   note: GA 2-oxidase(2-oxoglutarate dependent dioxygenase),GA2ox; natural substrates
   ids: KEGG R06337; MetaCyc RXN-171
6. Gibberellin A24 + 2-Oxoglutarate + Oxygen <=> Gibberellin A36 + Succinate + CO2
   enzyme: no enzyme assigned;  (EC 1.14.11)
   note: GA 3-oxidase(2-oxoglutarate dependent dioxygenase),GA3ox; natural substrates
   ids: KEGG R06335; MetaCyc RXN-6523
7. Gibberellin A4 + 2-Oxoglutarate + Oxygen <=> Gibberellin A34 + Succinate + CO2
   enzyme:  (EC 1.14.11); gibberellin 2beta-dioxygenase (EC 1.14.11.13) [Arabidopsis thaliana GA2OX1, GA2OX2, GA2OX3, GA2OX4, GA2OX6, GA2OX7, GA2OX8]
   note: GA 2-oxidase(2-oxoglutarate dependent dioxygenase),GA2ox; natural substrates
   ids: KEGG R06338; MetaCyc RXN-6550
8. Gibberellin A12 + 2-Oxoglutarate + Oxygen <=> Gibberellin A15 open lactone + Succinate + CO2
   enzyme: no enzyme assigned;  (EC 1.14.11); gibberellin-44 dioxygenase (EC 1.14.11.12)
   note: GA 20-oxidase (2-oxoglutarate dependent dioxygenase),GA20ox; natural substrates
   ids: KEGG R06322; MetaCyc RXN1F-162; SABIO-RK 5904
9. Gibberellin A15 open lactone + 2-Oxoglutarate + Oxygen <=> Gibberellin A24 + Succinate + CO2 + H2O
   enzyme: no enzyme assigned; gibberellin-44 dioxygenase (EC 1.14.11.12);  (EC 1.14.20)
   note: GA 20-oxidase(2-oxoglutarate dependent dioxygenase),GA20ox; natural substrates
   ids: KEGG R06323; MetaCyc RXN1F-163; SABIO-RK 5905
10. Gibberellin A53 + 2-Oxoglutarate + Oxygen <=> Gibberellin A44 diacid + Succinate + CO2
   enzyme: no enzyme assigned;  (EC 1.14.11); gibberellin-44 dioxygenase (EC 1.14.11.12)
   note: GA 20-oxidase (2-oxoglutarate dependent dioxygenase)   Ref.: 1. Plant Cell Physiol. 41(3): 251-257 (2000); natural substrates
   ids: KEGG R05097; MetaCyc RXN1F-167; SABIO-RK 4719
11. Gibberellin A44 diacid + 2-Oxoglutarate + Oxygen <=> Gibberellin A19 + Succinate + CO2 + H2O
   enzyme: no enzyme assigned; gibberellin-44 dioxygenase (EC 1.14.11.12)
   note: natural substrates
   ids: KEGG R03806; MetaCyc RXN1F-168; SABIO-RK 3563
12. Gibberellin A19 + 2 2-Oxoglutarate + 2 Oxygen <=> Gibberellin A20 + 3 CO2 + 2 Succinate + H2O
   enzyme:  (EC 1.14.11); gibberellin-44 dioxygenase (EC 1.14.11.12)
   note: The reaction is unbalanced by 2 electrons. Currently, there is no explanation in the literature for that. Until such time as the reaction mechanism has been refined this reaction remains charge unbalanced but will be corrected as soon as new information is published.; natural substrates
   ids: KEGG R03807; MetaCyc RXN1F-169
13. geranylgeranyl diphosphate = (+)-copalyl diphosphate
   enzyme: copalyl diphosphate synthase (EC 5.5.1.12); ent-copalyl diphosphate synthase (EC 5.5.1.13) [Arabidopsis thaliana GA1]; syn-copalyl-diphosphate synthase (EC 5.5.1.14)
   note: subsequently R05092; natural substrates
   ids: KEGG R02068,R06298,R06312; MetaCyc 5.5.1.13-RXN,RXN-4861,RXN-8528; BRENDA BR40507,BR44349,BS386478
14. geranylgeranyl diphosphate = taxa-4,11-diene + diphosphate
   enzyme: taxadiene synthase (EC 4.2.3.17)
   note: natural substrates
   ids: KEGG R06305; MetaCyc 4.2.3.17-RXN; BRENDA BR44341
15. geranylgeranyl diphosphate = casbene + diphosphate
   enzyme: casbene synthase (EC 4.2.3.8)
   note: natural substrates
   ids: KEGG R02064; MetaCyc CASBENE-SYNTHASE-RXN; BRENDA BR48355
16. geranylgeranyl diphosphate + H2O = geranylgeraniol + diphosphate
   enzyme: prenyl-diphosphatase (EC 3.1.7.1); geranylgeranyl diphosphate diphosphatase (EC 3.1.7.5)
   note: natural substrates
   ids: KEGG R08993; MetaCyc RXN-10627; BRENDA BR49047
17. geranylgeranyl diphosphate = fusicocca-2,10(14)-diene + diphosphate
   enzyme: fusicocca-2,10(14)-diene synthase (EC 4.2.3.43)
   note: natural substrates
   ids: KEGG R09123; MetaCyc RXN-10632; BRENDA BR49050
18. Geranylgeranyl diphosphate <=> Cembrene
   enzyme: no enzyme assigned
   note: unclear reaction; natural substrates
   ids: KEGG R06321
19. benzoyl-CoA + 10-deacetyl-2-debenzoylbaccatin III = CoA + 10-deacetylbaccatin III
   enzyme: 2alpha-hydroxytaxane 2-O-benzoyltransferase (EC 2.3.1.166)
   note: natural substrates
   ids: KEGG R06310; MetaCyc 2.3.1.166-RXN; BRENDA BR40586
20. 3'-N-Debenzoyltaxol + Benzoyl-CoA <=> Paclitaxel + CoA
   enzyme:  (EC 2.3.1)
   note: This reaction is the terminal step in the taxol biosynthetic pathway |CITS: [12089320]|; natural substrates
   ids: KEGG R08171; MetaCyc RXN-8859
21. acetyl-CoA + taxa-4(20),11-dien-5alpha-ol = CoA + taxa-4(20),11-dien-5alpha-yl acetate
   enzyme: taxadien-5alpha-ol O-acetyltransferase (EC 2.3.1.162)
   note: natural substrates
   ids: KEGG R06307; MetaCyc 2.3.1.162-RXN; BRENDA BR44011
22. acetyl-CoA + 10-deacetylbaccatin III = CoA + baccatin III
   enzyme: 10-deacetylbaccatin III 10-O-acetyltransferase (EC 2.3.1.167)
   note: natural substrates
   ids: KEGG R06311; MetaCyc 2.3.1.167-RXN; BRENDA BR44014
23. ent-copalyl diphosphate = ent-kaurene + diphosphate
   enzyme: ent-kaurene synthase (EC 4.2.3.19) [Arabidopsis thaliana GA2]; ent-copalyl diphosphate synthase (EC 5.5.1.13) [Arabidopsis thaliana GA1]
   note: multi-step reaction   following after R02068; natural substrates, multi-step reaction
   ids: KEGG R05092; MetaCyc 4.2.3.19-RXN; BRENDA BR44342,BS323512,BS444312
24. ent-copalyl diphosphate = ent-cassa-12,15-diene + diphosphate
   enzyme: ent-cassa-12,15-diene synthase (EC 4.2.3.28)
   note: natural substrates
   ids: KEGG R09119; MetaCyc RXN-4881; BRENDA BR48888
25. ent-copalyl diphosphate = ent-sandaracopimara-8(14),15-diene + diphosphate
   enzyme: ent-kaurene synthase (EC 4.2.3.19) [Arabidopsis thaliana GA2]; ent-sandaracopimaradiene synthase (EC 4.2.3.29)
   note: natural substrates
   ids: KEGG R09120; MetaCyc RXN-4884; BRENDA BR48889
26. ent-copalyl diphosphate = ent-pimara-8(14),15-diene + diphosphate
   enzyme: ent-pimara-8(14),15-diene synthase (EC 4.2.3.30)
   note: natural substrates
   ids: KEGG R09121; MetaCyc RXN-7788; BRENDA BR48890
27. 9alpha-copalyl diphosphate = stemar-13-ene + diphosphate
   enzyme: stemar-13-ene synthase (EC 4.2.3.33)
   note: natural substrates
   ids: KEGG R09115; MetaCyc RXN-4882; BRENDA BR48893
28. 9alpha-copalyl diphosphate = stemod-13(17)-ene + diphosphate
   enzyme: stemar-13-ene synthase (EC 4.2.3.33); stemod-13(17)-ene synthase (EC 4.2.3.34)
   note: natural substrates
   ids: KEGG R09116; MetaCyc RXN-9291; BRENDA BR48894,BS444188
29. 9alpha-copalyl diphosphate = 9beta-pimara-7,15-diene + diphosphate
   enzyme: syn-pimara-7,15-diene synthase (EC 4.2.3.35)
   note: natural substrates
   ids: KEGG R09117; MetaCyc RXN-4883; BRENDA BR48895,BS444409
30. 9alpha-copalyl diphosphate + H2O = aphidicolan-16beta-ol + diphosphate
   enzyme: aphidicolan-16beta-ol synthase (EC 4.2.3.42)
   note: natural substrates
   ids: KEGG R06313; BRENDA BR49049
31. abieta-7,13-dien-18-al + H2O + NAD+ = abieta-7,13-dien-18-oate + NADH + H+
   enzyme: abieta-7,13-dien-18-al dehydrogenase (EC 1.2.1.74)
   note: natural substrates
   ids: KEGG R06357; MetaCyc RXN-10624; BRENDA BR49042
32. taxa-4(20),11-dien-5alpha-yl acetate + [reduced NADPH-hemoprotein reductase] + O2 = 10beta-hydroxytaxa-4(20),11-dien-5alpha-yl acetate + [oxidized NADPH-hemoprotein reductase] + H2O
   enzyme: taxane 10beta-hydroxylase (EC 1.14.14.105)
   note: natural substrates, generic, protein
   ids: KEGG R06309; BRENDA BR40410
33. taxa-4,11-diene + [reduced NADPH-hemoprotein reductase] + O2 = taxa-4(20),11-dien-5alpha-ol + [oxidized NADPH-hemoprotein reductase] + H2O
   enzyme: taxadiene 5alpha-hydroxylase (EC 1.14.14.176)
   note: natural substrates, generic, protein
   ids: KEGG R06306; BRENDA BR40524
34. ent-kaur-16-ene + [reduced NADPH-hemoprotein reductase] + O2 = ent-kaur-16-en-19-ol + [oxidized NADPH-hemoprotein reductase] + H2O
   enzyme: ent-kaurene monooxygenase (EC 1.14.14.86) [Arabidopsis thaliana KO]
   note: the first step of three-step reaction (see R10066, R06291+R06292+R06293); natural substrates, generic, protein
   ids: KEGG R06291; BRENDA BR40525
35. ent-kaur-16-en-19-ol + [reduced NADPH-hemoprotein reductase] + O2 = ent-kaur-16-en-19-al + [oxidized NADPH-hemoprotein reductase] + 2 H2O
   enzyme: ent-kaurene monooxygenase (EC 1.14.14.86) [Arabidopsis thaliana KO]
   note: the second step of three-step reaction (see R10066, R06291+R06292+R06293); natural substrates, generic, protein
   ids: KEGG R06292; BRENDA BR40526
36. ent-kaur-16-en-19-al + [reduced NADPH-hemoprotein reductase] + O2 = ent-kaur-16-en-19-oate + [oxidized NADPH-hemoprotein reductase] + H2O
   enzyme: ent-kaurene monooxygenase (EC 1.14.14.86) [Arabidopsis thaliana KO]
   note: the last step of three-step reaction (see R10066, R06291+R06292+R06293); natural substrates, generic, protein
   ids: KEGG R06293; BRENDA BR40527
37. ent-kaur-16-en-19-oate + [reduced NADPH-hemoprotein reductase] + O2 = ent-7alpha-hydroxykaur-16-en-19-oate + [oxidized NADPH-hemoprotein reductase] + H2O
   enzyme: ent-kaurenoic acid monooxygenase (EC 1.14.14.107) [Arabidopsis thaliana KAO1, KAO2]
   note: the first step of three-step reaction (see R10067, R06294+R06295+R06297); natural substrates, generic, protein
   ids: KEGG R06294; BRENDA BR40543
38. ent-7alpha-hydroxykaur-16-en-19-oate + [reduced NADPH-hemoprotein reductase] + O2 = gibberellin A12 aldehyde + [oxidized NADPH-hemoprotein reductase] + 2 H2O
   enzyme: ent-kaurenoic acid monooxygenase (EC 1.14.14.107) [Arabidopsis thaliana KAO1, KAO2]
   note: the second step of three-step reaction (see R10067, R06294+R06295+R06297); natural substrates, generic, protein
   ids: KEGG R06295; BRENDA BR40544
39. gibberellin A12 aldehyde + [reduced NADPH-hemoprotein reductase] + O2 = gibberellin A12 + [oxidized NADPH-hemoprotein reductase] + H2O
   enzyme: ent-kaurenoic acid monooxygenase (EC 1.14.14.107) [Arabidopsis thaliana KAO1, KAO2]
   note: the last step of three-step reaction (see R10067, R06294+R06295+R06297); natural substrates, generic, protein
   ids: KEGG R06297; BRENDA BR40545
40. abieta-7,13-diene + [reduced NADPH-hemoprotein reductase] + O2 = abieta-7,13-dien-18-ol + [oxidized NADPH-hemoprotein reductase] + H2O
   enzyme: abieta-7,13-diene hydroxylase (EC 1.14.14.144)
   note: natural substrates, generic, protein
   ids: KEGG R06351; BRENDA BR49044
41. geranylgeraniol + [reduced NADPH-hemoprotein reductase] + O2 = 18-hydroxygeranylgeraniol + [oxidized NADPH-hemoprotein reductase] + H2O
   enzyme: geranylgeraniol 18-hydroxylase (EC 1.14.14.146)
   note: natural substrates, generic, protein
   ids: KEGG R09122; BRENDA BR49046
42. abietadienol + [reduced NADPH-hemoprotein reductase] + O2 = abietadienal + [oxidized NADPH-hemoprotein reductase] + H2O
   enzyme: abieta-7,13-dien-18-ol hydroxylase (EC 1.14.14.145)
   note: natural substrates, generic, protein
   ids: KEGG R06354; BRENDA BS387688
43. ent-7alpha-Hydroxykaur-16-en-19-oic acid + [Reduced NADPH---hemoprotein reductase] + Oxygen <=> 6beta,7beta-Dihydroxykaurenoic acid + [Oxidized NADPH---hemoprotein reductase] + H2O
   enzyme: ent-kaurenoic acid monooxygenase (EC 1.14.14.107) [Arabidopsis thaliana KAO1, KAO2]
   note: natural substrates, generic, protein
   ids: KEGG R06296
44. Taxa-4(20),11(12)-dien-5alpha-ol + [Reduced NADPH---hemoprotein reductase] + Oxygen <=> Taxa-4(20),11(12)-dien-5alpha,13alpha-diol + [Oxidized NADPH---hemoprotein reductase] + H2O
   enzyme: taxane 13alpha-hydroxylase (EC 1.14.14.106)
   note: natural substrates, generic, protein
   ids: KEGG R06308
45. 3'-N-Debenzoyl-2'-deoxytaxol + Reduced acceptor + Oxygen <=> 3'-N-Debenzoyltaxol + Acceptor + H2O
   enzyme:  (EC 1.14)
   note: side chain-2'-hydroxylase; natural substrates, generic
   ids: KEGG R08173
46. 9beta-Pimara-7,15-dien-19-oate <=> 3beta-Hydroxy-9beta-pimara-7,15-diene-19,6beta-olide
   enzyme: no enzyme assigned
   note: enzyme not yet characterized   unclear reaction; natural substrates
   ids: KEGG R09118; MetaCyc RXN-15399
47. Copalyl diphosphate <=> Palustradiene + Diphosphate
   enzyme:  (EC 4.2.3); levopimaradiene synthase (EC 4.2.3.32)
   note: natural substrates
   ids: KEGG R06304; MetaCyc RXN-8513
48. 10beta,14beta-Dihydroxytaxa-4(20),11-dien-5alpha-yl acetate <=> 10-Deacetyl-2-debenzoylbaccatin III
   enzyme: no enzyme assigned
   note: unclear reaction   multi-step reaction; This reaction is hypothetical and several intermediate reactions have not been completely characterized |CITS: [12089320]| ; natural substrates, multi-step reaction
   ids: KEGG R06319; MetaCyc RXN-8863
49. Gibberellin A8 <=> Gibberellin A8-catabolite
   enzyme: gibberellin 2beta-dioxygenase (EC 1.14.11.13) [Arabidopsis thaliana GA2OX1, GA2OX2, GA2OX3, GA2OX4, GA2OX6, GA2OX7, GA2OX8]
   note: ATGA2OX3; natural substrates
   ids: KEGG R06345
50. Levopimaradiene <=> Levopimarinol
   enzyme:  (EC 1.14.13)
   note: incomplete reaction; natural substrates
   ids: KEGG R06352
51. Levopimaradiene <=> Ginkgolide A
   enzyme: no enzyme assigned
   note: multi-step reaction; natural substrates, multi-step reaction
   ids: KEGG R08402
52. Baccatin III + beta-Phenylalanoyl-CoA <=> 3'-N-Debenzoyl-2'-deoxytaxol + CoA
   enzyme:  (EC 2.3.2)
   note: amino phenylpropanoyl-13-O-transferase; natural substrates
   ids: KEGG R08172
53. Gibberellin A4 <=> Gibberellin A7
   enzyme: no enzyme assigned
   note: GA4 desaturase, des; natural substrates
   ids: KEGG R06617
54. Gibberellin A4 <=> Gibberellin A1
   enzyme: no enzyme assigned
   note: Cytochrome P450 monooxygenase, P450III; natural substrates
   ids: KEGG R06619
55. Gibberellin A29 <=> Gibberellin A29-catabolite
   enzyme: gibberellin 2beta-dioxygenase (EC 1.14.11.13) [Arabidopsis thaliana GA2OX1, GA2OX2, GA2OX3, GA2OX4, GA2OX6, GA2OX7, GA2OX8]
   note: GA2OX3; natural substrates
   ids: KEGG R06344
56. Gibberellin A51 <=> Gibberellin A51-catabolite
   enzyme: gibberellin 2beta-dioxygenase (EC 1.14.11.13) [Arabidopsis thaliana GA2OX1, GA2OX2, GA2OX3, GA2OX4, GA2OX6, GA2OX7, GA2OX8]
   note: GA2OX2; natural substrates
   ids: KEGG R06343
57. Gibberellin A36 <=> Gibberellin A4 + CO2
   enzyme: no enzyme assigned
   note: GA 20-oxidase(2-oxoglutarate dependent dioxygenase),GA20ox   unclear reaction; natural substrates
   ids: KEGG R06327
58. Gibberellin A34 <=> Gibberellin A34-catabolite
   enzyme: gibberellin 2beta-dioxygenase (EC 1.14.11.13) [Arabidopsis thaliana GA2OX1, GA2OX2, GA2OX3, GA2OX4, GA2OX6, GA2OX7, GA2OX8]
   note: GA2OX2; natural substrates
   ids: KEGG R06342
59. Gibberellin A15 open lactone <=> Gibberellin A44 diacid
   enzyme: no enzyme assigned
   note: unclear reaction; natural substrates
   ids: KEGG R06330
60. Gibberellin A15 open lactone <=> Gibberellin A37 open lactone
   enzyme: no enzyme assigned
   note: GA 3-oxidase(2-oxoglutarate dependent dioxygenase),GA3ox; natural substrates
   ids: KEGG R06334
61. Gibberellin A24 <=> Gibberellin A9 + CO2
   enzyme: no enzyme assigned; gibberellin-44 dioxygenase (EC 1.14.11.12)
   note: GA 20-oxidase(2-oxoglutarate dependent dioxygenase),GA20ox   unclear reaction; natural substrates
   ids: KEGG R06326; SABIO-RK 5908
62. Gibberellin A24 <=> Gibberellin A19
   enzyme: no enzyme assigned
   note: GA 13-oxidase, GA13ox   unclear reaction; natural substrates
   ids: KEGG R06331
63. Gibberellin A20 <=> Gibberellin A5
   enzyme:  (EC 1.14.11)
   note: GA 3-oxidase(2-oxoglutarate dependent dioxygenase),GA3ox   unclear reaction; natural substrates
   ids: KEGG R06346
64. (+)-copalyl diphosphate = abieta-8(14),12-diene + diphosphate
   enzyme: levopimaradiene synthase (EC 4.2.3.32)
   note: natural substrates
   ids: KEGG R06302; MetaCyc RXN-8511; BRENDA BR48892
65. (+)-copalyl diphosphate = isopimara-7,15-diene + diphosphate
   enzyme: isopimara-7,15-diene synthase (EC 4.2.3.44)
   note: natural substrates
   ids: KEGG R09111; MetaCyc RXN-8514; BRENDA BR49051
66. (+)-copalyl diphosphate = abieta-7,13-diene + diphosphate
   enzyme: abieta-7,13-diene synthase (EC 4.2.3.18)
   note: natural substrates
   ids: KEGG R06301; MetaCyc 4.2.3.18-RXN; BRENDA BR49933
67. (+)-copalyl diphosphate = neoabietadiene + diphosphate
   enzyme: neoabietadiene synthase (EC 4.2.3.132)
   note: natural substrates
   ids: KEGG R06303; MetaCyc RXN-8512; BRENDA BR50207
68. (+)-copalyl diphosphate = pimara-8(14),15-diene + diphosphate
   enzyme: pimaradiene synthase (EC 4.2.3.147)
   note: natural substrates
   ids: KEGG R06299; MetaCyc RXN-15704; BRENDA BR51088
69. ent-Kaurene <=> Aconitine
   enzyme: no enzyme assigned
   note: natural substrates
   ids: KEGG R06195
70. ent-Kaurene <=> Veatchine
   enzyme: no enzyme assigned
   note: multi-step reaction   incomplete reaction; natural substrates, multi-step reaction
   ids: KEGG R06196
71. ent-Kaurene <=> Stevioside
   enzyme: no enzyme assigned
   note: multi-step reaction   possibly intermediate (see ent-Kaurenoic acid [CPD:C11874], R06291+R06292+R06293)   incomplete reaction; natural substrates, multi-step reaction
   ids: KEGG R08401
72. Aphidicolan-16beta-ol <=> Aphidicolin
   enzyme: no enzyme assigned
   note: unclear reaction; natural substrates
   ids: KEGG R06316
73. Gibberellin A12 aldehyde <=> Gibberellin A53 aldehyde
   enzyme: no enzyme assigned
   note: unclear reaction; natural substrates
   ids: KEGG R06328
74. Gibberellin A12 aldehyde <=> Gibberellin A14 aldehyde
   enzyme: no enzyme assigned
   note: GA 3-oxidase(2-oxoglutarate dependent dioxygenase),GA3ox; natural substrates
   ids: KEGG R06341
75. Gibberellin A12 <=> Gibberellin A53
   enzyme: no enzyme assigned
   note: GA 13-oxidase, GA13ox   unclear reaction; natural substrates
   ids: KEGG R06329
76. Gibberellin A12 <=> Gibberellin A14
   enzyme: no enzyme assigned
   note: GA 3-oxidase(2-oxoglutarate dependent dioxygenase),GA3ox; natural substrates
   ids: KEGG R06333
77. Taxa-4(20),11(12)-dien-5alpha,13alpha-diol <=> 10-Deacetyl-2-debenzoylbaccatin III
   enzyme: no enzyme assigned
   note: unclear reaction   multi-step reaction; This reaction is hypotetical and several intermediate steps are not completely characterized |CITS: [12089320]|.; natural substrates, multi-step reaction
   ids: KEGG R06318; MetaCyc RXN-8870
78. 3beta-hydroxy-9beta-pimara-7,15-diene-19,6beta-olide + NADP+ = momilactone A + NADPH + H+
   enzyme: momilactone-A synthase (EC 1.1.1.295)
   note: NAD+ (more effective, see R08916); natural substrates
   ids: KEGG R08917; MetaCyc RXN-9290; BRENDA BR48879
79. 3beta-hydroxy-9beta-pimara-7,15-diene-19,6beta-olide + NAD+ = momilactone A + NADH + H+
   enzyme: momilactone-A synthase (EC 1.1.1.295)
   note: NADP+ (less effective, see R08917); natural substrates
   ids: KEGG R08916; MetaCyc RXN-9290_WOP; BRENDA BR48879_WOP
80. Palustradiene <=> Palustradienol
   enzyme:  (EC 1.14.13)
   note: incomplete reaction; natural substrates
   ids: KEGG R09108
81. Levopimarinol <=> Levopimarinal
   enzyme:  (EC 1.14.13)
   note: incomplete reaction; natural substrates
   ids: KEGG R06355
82. Gibberellin A7 <=> Gibberellin A3
   enzyme: no enzyme assigned
   note: Cytochrome P450 monooxygenase, P450III; natural substrates
   ids: KEGG R06618
83. Gibberellin A37 open lactone <=> Gibberellin A36
   enzyme: no enzyme assigned
   note: GA 20-oxidase(2-oxoglutarate dependent dioxygenase),GA20ox; natural substrates
   ids: KEGG R06325
84. Gibberellin A9 <=> Gibberellin A20
   enzyme: no enzyme assigned
   note: GA 13-oxidase, GA13ox   unclear reaction; natural substrates
   ids: KEGG R06332
85. Gibberellin A9 <=> 2,3-Dehydro-gibberellin A9
   enzyme:  (EC 1.14.11)
   note: GA 3-oxidase(2-oxoglutarate dependent dioxygenase),GA3ox   unclear reaction; natural substrates
   ids: KEGG R06349
86. Gibberellin A5 <=> Gibberellin A3
   enzyme:  (EC 1.14.11)
   note: GA 3-oxidase(2-oxoglutarate dependent dioxygenase),GA3ox   unclear reaction; natural substrates
   ids: KEGG R06347
87. Isopimara-7,15-diene <=> Isopimaradienol
   enzyme:  (EC 1.14.13)
   note: incomplete reaction; natural substrates
   ids: KEGG R09112
88. Neoabietadiene <=> Neoabietinol
   enzyme:  (EC 1.14.13)
   note: incomplete reaction; natural substrates
   ids: KEGG R06353
89. Gibberellin A53 aldehyde <=> Gibberellin A53
   enzyme: no enzyme assigned
   note: GA 7-oxidase,GA7ox   unclear reaction; natural substrates
   ids: KEGG R06340
90. Gibberellin A14 aldehyde <=> Gibberellin A14
   enzyme: no enzyme assigned
   note: GA 7-oxidase,GA7ox   unclear reaction; natural substrates
   ids: KEGG R06339
91. Gibberellin A14 <=> Gibberellin A37 open lactone
   enzyme: no enzyme assigned
   note: GA 20-oxidase(2-oxoglutarate dependent dioxygenase),GA20ox; natural substrates
   ids: KEGG R06324
92. Palustradienol <=> Palustradienal
   enzyme:  (EC 1.14.13)
   note: incomplete reaction; natural substrates
   ids: KEGG R09109
93. Levopimarinal <=> Levopimaric acid
   enzyme: no enzyme assigned
   note: incomplete reaction; natural substrates
   ids: KEGG R06358
94. 2,3-Dehydro-gibberellin A9 <=> Gibberellin A7
   enzyme:  (EC 1.14.11)
   note: GA 3-oxidase(2-oxoglutarate dependent dioxygenase),GA3ox   unclear reaction; natural substrates
   ids: KEGG R06350
95. Isopimaradienol <=> Isopimaradienal
   enzyme:  (EC 1.14.13)
   note: natural substrates
   ids: KEGG R09113
96. Neoabietinol <=> Neoabietal
   enzyme:  (EC 1.14.13)
   note: incomplete reaction; natural substrates
   ids: KEGG R06356
97. Palustradienal <=> Palustric acid
   enzyme: no enzyme assigned
   note: incomplete reaction; natural substrates
   ids: KEGG R09110
98. Isopimaradienal <=> Isopimaric acid
   enzyme: no enzyme assigned
   note: incomplete reaction; natural substrates
   ids: KEGG R09114
99. Neoabietal <=> Neoabietic acid
   enzyme: no enzyme assigned
   note: incomplete reaction; natural substrates
   ids: KEGG R06359
Gene names in square brackets are Swiss-Prot proteins with that EC number.

Pathway: Diterpenoid biosynthesis (KEGG pathway; reactions matched in BKMS-react)